# Cyclohexylamine
Organism: Homo sapiens

Receptors in cell-cell communication lists:
- ACKR3 (Atypical chemokine receptor 3): listed by MetaLinksDB; metabolite binding; score 307
- ADORA1 (Adenosine receptor A1): listed by MetaLinksDB; metabolite binding; score 590
- ADORA2A (Adenosine receptor A2a): listed by MetaLinksDB; metabolite binding; score 307
- ADORA2B (Adenosine receptor A2b): listed by MetaLinksDB; metabolite binding; score 307
- ADRA1A (Alpha-1A adrenergic receptor): listed by MetaLinksDB; metabolite binding; score 307
- ADRA1B (Alpha-1B adrenergic receptor): listed by MetaLinksDB; metabolite binding; score 307
- ADRA1D (Alpha-1D adrenergic receptor): listed by MetaLinksDB; metabolite binding; score 307
- ADRA2A (Alpha-2A adrenergic receptor): listed by MetaLinksDB; metabolite binding; score 307
- ADRA2C (Alpha-2C adrenergic receptor): listed by MetaLinksDB; metabolite binding; score 307
- ADRB1 (Beta-1 adrenergic receptor): listed by MetaLinksDB; metabolite binding; score 369
- ADRB2 (Beta-2 adrenergic receptor): listed by MetaLinksDB; metabolite binding; score 368
- ADRB3 (Beta-3 adrenergic receptor): listed by MetaLinksDB; metabolite binding; score 368
- AGTR1 (Type-1 angiotensin II receptor): listed by MetaLinksDB; metabolite binding; score 307
- AGTR2 (Type-2 angiotensin II receptor): listed by MetaLinksDB; metabolite binding; score 307
- APLNR (Apelin receptor): listed by MetaLinksDB; metabolite binding; score 307
- AVPR1A (Vasopressin V1a receptor): listed by MetaLinksDB; metabolite binding; score 307
- AVPR1B (Vasopressin V1b receptor): listed by MetaLinksDB; metabolite binding; score 307
- AVPR2 (Vasopressin V2 receptor): listed by MetaLinksDB; metabolite binding; score 307
- BDKRB1 (B1 bradykinin receptor): listed by MetaLinksDB; metabolite binding; score 367
- BRS3 (Bombesin receptor subtype-3): listed by MetaLinksDB; metabolite binding; score 307
- CCKAR (Cholecystokinin receptor type A): listed by MetaLinksDB; metabolite binding; score 307
- CCKBR (Gastrin/cholecystokinin type B receptor): listed by MetaLinksDB; metabolite binding; score 307
- CCR1 (C-C chemokine receptor type 1): listed by MetaLinksDB; metabolite binding; score 307
- CCR3 (C-C chemokine receptor type 3): listed by MetaLinksDB; metabolite binding; score 307
- CCR4 (C-C chemokine receptor type 4): listed by MetaLinksDB; metabolite binding; score 307
- CCR5 (C-C chemokine receptor type 5): listed by MetaLinksDB; metabolite binding; score 307
- CCR9 (C-C chemokine receptor type 9): listed by MetaLinksDB; metabolite binding; score 307
- CNR1 (Cannabinoid receptor 1): listed by MetaLinksDB; metabolite binding; score 307
- CNR2 (Cannabinoid receptor 2): listed by MetaLinksDB; metabolite binding; score 307
- CXCR4 (C-X-C chemokine receptor type 4): listed by MetaLinksDB; metabolite binding; score 307
- CXCR6 (C-X-C chemokine receptor type 6): listed by MetaLinksDB; metabolite binding; score 307
- DRD2 (Dopamine receptor D2): listed by MetaLinksDB; metabolite binding; score 307
- DRD3 (Dopamine receptor D3): listed by MetaLinksDB; metabolite binding; score 307
- DRD4 (Dopamine receptor D4): listed by MetaLinksDB; metabolite binding; score 307
- DRD5 (Dopamine receptor D5): listed by MetaLinksDB; metabolite binding; score 307
- EDNRA (Endothelin-1 receptor): listed by MetaLinksDB; metabolite binding; score 307
- EDNRB (Endothelin receptor type B): listed by MetaLinksDB; metabolite binding; score 307
- FFAR4 (Free fatty acid receptor 4): listed by MetaLinksDB; metabolite binding; score 307
- GALR1 (Galanin receptor type 1): listed by MetaLinksDB; metabolite binding; score 307
- GALR2 (Galanin receptor type 2): listed by MetaLinksDB; metabolite binding; score 307
- GALR3 (Galanin receptor type 3): listed by MetaLinksDB; metabolite binding; score 307
- GHSR (Growth hormone secretagogue receptor type 1): listed by MetaLinksDB; metabolite binding; score 307
- GNRHR (Gonadotropin-releasing hormone receptor): listed by MetaLinksDB; metabolite binding; score 307
- GPR119 (Glucose-dependent insulinotropic receptor): listed by MetaLinksDB; metabolite binding; score 307
- GPR12 (G protein-coupled receptor 12): listed by MetaLinksDB; metabolite binding; score 307
- GPR135 (G protein-coupled receptor 135): listed by MetaLinksDB; metabolite binding; score 307
- GPR139 (Probable G protein-coupled receptor 139): listed by MetaLinksDB; metabolite binding; score 307
- GPR142 (G protein-coupled receptor 142): listed by MetaLinksDB; metabolite binding; score 307
- GPR148 (Probable G protein-coupled receptor 148): listed by MetaLinksDB; metabolite binding; score 307
- GPR150 (Probable G protein-coupled receptor 150): listed by MetaLinksDB; metabolite binding; score 307
- GPR151 (G protein-coupled receptor 151): listed by MetaLinksDB; metabolite binding; score 307
- GPR173 (Probable G protein-coupled receptor 173): listed by MetaLinksDB; metabolite binding; score 307
- GPR176 (G protein-coupled receptor 176): listed by MetaLinksDB; metabolite binding; score 307
- GPR19 (Probable G protein-coupled receptor 19): listed by MetaLinksDB; metabolite binding; score 307
- GPR22 (G protein-coupled receptor 22): listed by MetaLinksDB; metabolite binding; score 307
- GPR26 (G protein-coupled receptor 26): listed by MetaLinksDB; metabolite binding; score 307
- GPR27 (Probable G protein-coupled receptor 27): listed by MetaLinksDB; metabolite binding; score 307
- GPR3 (G protein-coupled receptor 3): listed by MetaLinksDB; metabolite binding; score 307
- GPR37 (Prosaposin receptor GPR37): listed by MetaLinksDB; metabolite binding; score 307
- GPR37L1 (G protein-coupled receptor 37-like 1): listed by MetaLinksDB; metabolite binding; score 307
- GPR39 (G protein-coupled receptor 39): listed by MetaLinksDB; metabolite binding; score 307
- GPR45 (Probable G protein-coupled receptor 45): listed by MetaLinksDB; metabolite binding; score 307
- GPR52 (G protein-coupled receptor 52): listed by MetaLinksDB; metabolite binding; score 307
- GPR6 (G protein-coupled receptor 6): listed by MetaLinksDB; metabolite binding; score 307
- GPR61 (G protein-coupled receptor 61): listed by MetaLinksDB; metabolite binding; score 307
- GPR62 (G protein-coupled receptor 62): listed by MetaLinksDB; metabolite binding; score 307
- GPR63 (Probable G protein-coupled receptor 63): listed by MetaLinksDB; metabolite binding; score 307
- GPR65 (G protein-coupled receptor 65): listed by MetaLinksDB; metabolite binding; score 307
- GPR78 (G protein-coupled receptor 78): listed by MetaLinksDB; metabolite binding; score 307
- GPR83 (G protein-coupled receptor 83): listed by MetaLinksDB; metabolite binding; score 307
- GPR84 (G protein-coupled receptor 84): listed by MetaLinksDB; metabolite binding; score 307
- GPR85 (Probable G protein-coupled receptor 85): listed by MetaLinksDB; metabolite binding; score 307
- GPR88 (G protein-coupled receptor 88): listed by MetaLinksDB; metabolite binding; score 307
- GRPR (Gastrin-releasing peptide receptor): listed by MetaLinksDB; metabolite binding; score 307
- HCRTR1 (Orexin/Hypocretin receptor type 1): listed by MetaLinksDB; metabolite binding; score 307
- HCRTR2 (Orexin receptor type 2): listed by MetaLinksDB; metabolite binding; score 307
- HRH2 (Histamine H2 receptor): listed by MetaLinksDB; metabolite binding; score 307
- HRH3 (Histamine H3 receptor): listed by MetaLinksDB; metabolite binding; score 307
- HRH4 (Histamine H4 receptor): listed by MetaLinksDB; metabolite binding; score 307
- HTR1A (5-hydroxytryptamine receptor 1A): listed by MetaLinksDB; metabolite binding; score 307
- HTR1B (5-hydroxytryptamine receptor 1B): listed by MetaLinksDB; metabolite binding; score 361
- HTR1E (5-hydroxytryptamine receptor 1E): listed by MetaLinksDB; metabolite binding; score 361
- HTR1F (5-hydroxytryptamine receptor 1F): listed by MetaLinksDB; metabolite binding; score 361
- HTR2B (5-hydroxytryptamine receptor 2B): listed by MetaLinksDB; metabolite binding; score 377
- HTR2C (5-hydroxytryptamine receptor 2C): listed by MetaLinksDB; metabolite binding; score 307
- HTR4 (5-hydroxytryptamine receptor 4): listed by MetaLinksDB; metabolite binding; score 307
- HTR5A (5-hydroxytryptamine receptor 5A): listed by MetaLinksDB; metabolite binding; score 307
- HTR6 (5-hydroxytryptamine receptor 6): listed by MetaLinksDB; metabolite binding; score 307
- HTR7 (5-hydroxytryptamine receptor 7): listed by MetaLinksDB; metabolite binding; score 307
- KISS1R (KiSS-1 receptor): listed by MetaLinksDB; metabolite binding; score 307
- LPAR1 (Lysophosphatidic acid receptor 1): listed by MetaLinksDB; metabolite binding; score 307
- LPAR2 (Lysophosphatidic acid receptor 2): listed by MetaLinksDB; metabolite binding; score 307
- LPAR3 (Lysophosphatidic acid receptor 3): listed by MetaLinksDB; metabolite binding; score 307
- LTB4R (Leukotriene B4 receptor 1): listed by MetaLinksDB; metabolite binding; score 307
- LTB4R2 (Leukotriene B4 receptor 2): listed by MetaLinksDB; metabolite binding; score 307
- MC1R (Melanocyte-stimulating hormone receptor): listed by MetaLinksDB; metabolite binding; score 307
- MC2R (Adrenocorticotropic hormone receptor): listed by MetaLinksDB; metabolite binding; score 307
- MC3R (Melanocortin receptor 3): listed by MetaLinksDB; metabolite binding; score 307
- MC4R (Melanocortin receptor 4): listed by MetaLinksDB; metabolite binding; score 400
- MC5R (Melanocortin receptor 5): listed by MetaLinksDB; metabolite binding; score 359
- MCHR1 (Melanin-concentrating hormone receptor 1): listed by MetaLinksDB; metabolite binding; score 307
- MCHR2 (Melanin-concentrating hormone receptor 2): listed by MetaLinksDB; metabolite binding; score 307
- MLNR (Motilin receptor): listed by MetaLinksDB; metabolite binding; score 307
- NMBR (Neuromedin-B receptor): listed by MetaLinksDB; metabolite binding; score 307
- NMUR1 (Neuromedin-U receptor 1): listed by MetaLinksDB; metabolite binding; score 307
- NMUR2 (Neuromedin-U receptor 2): listed by MetaLinksDB; metabolite binding; score 307
- NPBWR2 (Neuropeptides B/W receptor type 2): listed by MetaLinksDB; metabolite binding; score 307
- NPFFR1 (Neuropeptide FF receptor 1): listed by MetaLinksDB; metabolite binding; score 307
- NPFFR2 (Neuropeptide FF receptor 2): listed by MetaLinksDB; metabolite binding; score 307
- NPSR1 (Neuropeptide S receptor): listed by MetaLinksDB; metabolite binding; score 307
- NPY1R (Neuropeptide Y receptor type 1): listed by MetaLinksDB; metabolite binding; score 307
- NPY2R (Neuropeptide Y receptor type 2): listed by MetaLinksDB; metabolite binding; score 307
- NPY4R (Neuropeptide Y receptor type 4): listed by MetaLinksDB; metabolite binding; score 307
- NPY5R (Neuropeptide Y receptor type 5): listed by MetaLinksDB; metabolite binding; score 307
- NTSR1 (Neurotensin receptor type 1): listed by MetaLinksDB; metabolite binding; score 307
- NTSR2 (Neurotensin receptor type 2): listed by MetaLinksDB; metabolite binding; score 307
- OPN1LW (Long-wave-sensitive opsin 1): listed by MetaLinksDB; metabolite binding; score 307
- OPN1SW (Short-wave-sensitive opsin 1): listed by MetaLinksDB; metabolite binding; score 307
- OPN3 (Opsin-3): listed by MetaLinksDB; metabolite binding; score 307
- OPN4 (Melanopsin): listed by MetaLinksDB; metabolite binding; score 367
- OPN5 (Opsin-5): listed by MetaLinksDB; metabolite binding; score 307
- OPRD1 (Delta-type opioid receptor): listed by MetaLinksDB; metabolite binding; score 307
- OPRK1 (Kappa-type opioid receptor): listed by MetaLinksDB; metabolite binding; score 307
- OPRL1 (Nociceptin receptor): listed by MetaLinksDB; metabolite binding; score 307
- OPRM1 (Mu-type opioid receptor): listed by MetaLinksDB; metabolite binding; score 307
- OXTR (Oxytocin receptor): listed by MetaLinksDB; metabolite binding; score 307
- PRLHR (Prolactin-releasing peptide receptor): listed by MetaLinksDB; metabolite binding; score 307
- PROKR1 (Prokineticin receptor 1): listed by MetaLinksDB; metabolite binding; score 307
- PROKR2 (Prokineticin receptor 2): listed by MetaLinksDB; metabolite binding; score 307
- PTGDR (Prostaglandin D2 receptor): listed by MetaLinksDB; metabolite binding; score 307
- PTGER1 (Prostaglandin E2 receptor EP1 subtype): listed by MetaLinksDB; metabolite binding; score 307
- PTGER2 (Prostaglandin E2 receptor EP2 subtype): listed by MetaLinksDB; metabolite binding; score 307
- PTGER3 (Prostaglandin E2 receptor EP3 subtype): listed by MetaLinksDB; metabolite binding; score 307
- PTGER4 (Prostaglandin E2 receptor EP4 subtype): listed by MetaLinksDB; metabolite binding; score 307
- PTGFR (Prostaglandin F2-alpha receptor): listed by MetaLinksDB; metabolite binding; score 307
- PTGIR (Prostacyclin receptor): listed by MetaLinksDB; metabolite binding; score 307
- QRFPR (Pyroglutamylated RF-amide peptide receptor): listed by MetaLinksDB; metabolite binding; score 307
- RHO (Rhodopsin): listed by MetaLinksDB; metabolite binding; score 307
- RXFP3 (Relaxin-3 receptor 1): listed by MetaLinksDB; metabolite binding; score 307
- RXFP4 (Relaxin-3 receptor 2): listed by MetaLinksDB; metabolite binding; score 307
- SSTR1 (Somatostatin receptor type 1): listed by MetaLinksDB; metabolite binding; score 307
- SSTR2 (Somatostatin receptor type 2): listed by MetaLinksDB; metabolite binding; score 307
- SSTR4 (Somatostatin receptor type 4): listed by MetaLinksDB; metabolite binding; score 307
- SSTR5 (Somatostatin receptor type 5): listed by MetaLinksDB; metabolite binding; score 307
- TAAR1 (Trace amine-associated receptor 1): listed by MetaLinksDB; metabolite binding; score 368
- TAAR2 (Trace amine-associated receptor 2): listed by MetaLinksDB; metabolite binding; score 411
- TAAR5 (Trace amine-associated receptor 5): listed by MetaLinksDB; metabolite binding; score 400
- TAAR6 (Trace amine-associated receptor 6): listed by MetaLinksDB; metabolite binding; score 377
- TAAR8 (Trace amine-associated receptor 8): listed by MetaLinksDB; metabolite binding; score 377
- TBXA2R (Thromboxane A2 receptor): listed by MetaLinksDB; metabolite binding; score 307
- TRHR (Thyrotropin-releasing hormone receptor): listed by MetaLinksDB; metabolite binding; score 307
- UTS2R (Urotensin-2 receptor): listed by MetaLinksDB; metabolite binding; score 307